C2CD6
Organism: Homo sapiens
Identifier: Q53TS8
Protein name: Cation channel sperm-associated targeting subunit tau

Regulation collected from pathway and interaction resources:
AR (Androgen receptor) regulates transcription of C2CD6 [HTRIdb; PMID 20610535]
Binding partners, no direction known: KRT31 [HuRI, IntAct; PMID 25416956, 32296183]; MCM6 [HPRD, SPIKE; PMID 16189514]; TEX11 [HPRD, SPIKE; PMID 16189514, 16713569]; VIM [HPRD, SPIKE; PMID 16189514]; ZNRD2 [HPRD, SPIKE; PMID 16189514]

Intercellular roles and location: intracellular